Caption: Synthetic pathway for the 5‐step synthesis of bis‐azide crosslinker C2.
Paper: Light‐Sensitive Phenacyl Crosslinked Dextran Hydrogels for Controlled Delivery . Tobias G. Brevé, et al. Chemistry. 2022 Feb 19;28(10):e202103523. PMC9306828, S2
Pathway figure: Light‐Sensitive Phenacyl Crosslinked Dextran Hydrogels for Controlled Delivery
